Valine, Leucine, and Isoleucine Metabolism in Blattabacterium cuenoti
Subsystem of González-Domenech2012_MetabolicNetwork_iCG230 (BioModels MODEL1110130001), a genome-scale metabolic model of Blattabacterium cuenoti. It holds 15 reactions and 11 genes.

reaction | equation | compartment | EC | gene rule | PMID
IPMD: _3-isopropylmalate dehydrogenase | 3-Carboxy-2-hydroxy-4-methylpentanoate + Nicotinamide adenine dinucleotide_C21H26N7O14P2 -> 3-Carboxy-4-methyl-2-oxopentanoate + H+_H + Nicotinamide adenine dinucleotide - reduced_C21H27N7O14P2 | cytosol | 1.1.1.85 | BPLAN_564 | 19880743
OMCDC: _2-Oxo-4-methyl-3-carboxypentanoate decarboxylation | 3-Carboxy-4-methyl-2-oxopentanoate + H+_H -> 4-Methyl-2-oxopentanoate + CO2_CO2 | cytosol | 1.1.1.85 | BPLAN_564 | 19880743
LEUTA: leucine transaminase | 4-Methyl-2-oxopentanoate + L-Glutamate_C5H8NO4 <-> 2-Oxoglutarate + L-Leucine_C6H13NO2 | cytosol | 2.6.1.42 | (BPLAN_298) or (BPLAN_185) | 19880743
ILETA: isoleucine transaminase | 2-Oxoglutarate + L-Isoleucine_C6H13NO2 <-> (S)-3-Methyl-2-oxopentanoate_C6H9O3 + L-Glutamate_C5H8NO4 | cytosol | 2.6.1.42 | BPLAN_185 | 19880743
VALTA: valine transaminase | 2-Oxoglutarate + L-Valine_C5H11NO2 <-> 3-Methyl-2-oxobutanoate + L-Glutamate_C5H8NO4 | cytosol | 2.6.1.42 | BPLAN_185 | 19880743
IPPS: _2-isopropylmalate synthase | 3-Methyl-2-oxobutanoate + Acetyl-CoA_C23H34N7O17P3S + H2O_H2O -> 3-Carboxy-3-hydroxy-4-methylpentanoate + Coenzyme A_C21H32N7O16P3S + H+_H | cytosol | 4.1.3.12 | BPLAN_567 | 19880743
IPPMIb: _2-isopropylmalate hydratase | 2-Isopropylmaleate + H2O_H2O <-> 3-Carboxy-3-hydroxy-4-methylpentanoate | cytosol | 4.2.1.33 | BPLAN_566 and BPLAN_565 | 19880743
ACHBS: _2-aceto-2-hydroxybutanoate synthase | 2-Oxobutanoate + H+_H + Pyruvate_C3H3O3 -> (S)-2-Aceto-2-hydroxybutanoate_C6H9O4 + CO2_CO2 | cytosol | 2.2.1.6 | BPLAN_085 and BPLAN_084 | 19880743
KARA2i: ketol-acid reductoisomerase (2-Aceto-2-hydroxybutanoate) | (S)-2-Aceto-2-hydroxybutanoate_C6H9O4 + H+_H + Nicotinamide adenine dinucleotide phosphate - reduced_C21H26N7O17P3 -> (R)-2,3-Dihydroxy-3-methylpentanoate_C6H11O4 + Nicotinamide adenine dinucleotide phosphate_C21H25N7O17P3 | cytosol | 1.1.1.86 | BPLAN_086 | 19880743
DHAD2: Dihydroxy-acid dehydratase (2,3-dihydroxy-3-methylpentanoate) | (R)-2,3-Dihydroxy-3-methylpentanoate_C6H11O4 -> (S)-3-Methyl-2-oxopentanoate_C6H9O3 + H2O_H2O | cytosol | 4.2.1.9 | BPLAN_083 | 19880743
IPPMIa: _3-isopropylmalate dehydratase | 3-Carboxy-2-hydroxy-4-methylpentanoate <-> 2-Isopropylmaleate + H2O_H2O | cytosol | 4.2.1.33 | BPLAN_566 and BPLAN_565 | 19880743
ACLS: acetolactate synthase | H+_H + 2 Pyruvate_C3H3O3 -> (S)-2-Acetolactate_C5H7O4 + CO2_CO2 | cytosol | 4.1.3.18 | BPLAN_085 and BPLAN_084 | 19880743
KARA1i: acetohydroxy acid isomeroreductase | (S)-2-Acetolactate_C5H7O4 + H+_H + Nicotinamide adenine dinucleotide phosphate - reduced_C21H26N7O17P3 -> (R)-2,3-Dihydroxy-3-methylbutanoate_C5H9O4 + Nicotinamide adenine dinucleotide phosphate_C21H25N7O17P3 | cytosol | 1.1.1.86 | BPLAN_086 | 19880743
DHAD1: dihydroxy-acid dehydratase (2,3-dihydroxy-3-methylbutanoate) | (R)-2,3-Dihydroxy-3-methylbutanoate_C5H9O4 -> 3-Methyl-2-oxobutanoate + H2O_H2O | cytosol | 4.2.1.9 | BPLAN_083 | 19880743
THRD_L: L-threonine deaminase | L-Threonine_C4H9NO3 -> 2-Oxobutanoate + Ammonium_H4N | cytosol | 4.3.1.19 | BPLAN_087 | 19880743

Genes: BPLAN_085, BPLAN_084, BPLAN_083, BPLAN_185, BPLAN_564, BPLAN_566, BPLAN_565, BPLAN_567, BPLAN_086, BPLAN_298, BPLAN_087